FBLN5 (fibulin 5)
Signalling relations curated in SPIKE. Organism: Homo sapiens.

Interacts with: TOP3B (IP) [PMID 16713569]; LOXL1 (IP) [PMID 16713569]; LPA (IP) [PMID 16713569]; LTBP2 (IP) [PMID 17581631]; ATN1 (IP) [PMID 16713569]; GFI1B (IP) [PMID 16713569]